MNXR122294: icosanoyl-CoA 5-desaturase

Reaction: eicosanoyl-CoA + 2 a reduced b-type cytochrome + O2 = (5Z)-eicosenoyl-CoA + 2 an oxidized b-type cytochrome + 2 H2O
Not balanced or not checked.
EC numbers: 1.14.19.10 (icosanoyl-CoA 5-desaturase)

The same reaction in each source database:
- MetaCyc RXN-8372: arachidoyl-CoA + dioxygen + 2 a ferrocytochrome b5 + 2 H+ => (5Z)-icosenoyl-CoA + 2 H2O + 2 a ferricytochrome b5
